19-epi-okadaic acid
Rattus norvegicus, Comparative Toxicogenomics Database, MeSH C522300

19-epi-okadaic acid results in increased phosphorylation of protein:
- Mapk1, Mapk3 (PMID 23335626)

19-epi-okadaic acid results in increased activity of protein:
- Casp3 (PMID 23335626)
